GSTP1 (glutathione S-transferase pi 1)
Signalling relations curated in SPIKE. Organism: Homo sapiens.

Member of: Cytosolic GST [cytosol] (family)
Upstream: NFkB activates (+) GSTP1 by transcription regulation [xia C 1996, PMID 8546677]
Interacts with: TRAF2 (Y2H) [PMID 16636664, 17145710]; GRB2 (Y2H) [PMID 17145710]; MAP3K5 (Y2H) [PMID 16636664, 17145710]; PNO1 (Y2H) [PMID 16169070]; MAPK14 (Y2H) [PMID 16636664, 17145710]; PTN (IP) [PMID 16169070, 16713569]